MNXR195465: glutathione:12(S)-HPETE oxidoreductase

Reaction: (12S)-hydroxy-(5Z,8Z,10E,14Z)-eicosatetraenoate + glutathione disulfide + H2O = (12S)-hydroperoxy-(5Z,8Z,10E,14Z)-eicosatetraenoate + 2 glutathione
Mass and charge balanced.
EC numbers: 1.11.1.12 (phospholipid-hydroperoxide glutathione peroxidase)

The same reaction in each source database:
- BiGG HPETOX: Oxidized glutathione + H2O H2O + 12 hydroxy arachidonic acid = 2 Reduced glutathione + 12-Hydroperoxyeicosa-5,8,10,14-tetraenoate
- KEGG R13043 (glutathione:12(S)-HPETE oxidoreductase): 2 Glutathione + 12(S)-HPETE <=> Glutathione disulfide + 12(S)-HETE + H2O
- MetaCyc RXN-20569: (12S)-HpETE + 2 glutathione => 12(S)-HETE + H2O + glutathione disulfide
- Rhea 50708: (12S)-hydroperoxy-(5Z,8Z,10E,14Z)-eicosatetraenoate + 2 glutathione = (12S)-hydroxy-(5Z,8Z,10E,14Z)-eicosatetraenoate + glutathione disulfide + H2O
